RHEA:59708: D-maltotriono-1,5-lactone + H2O = D-maltotrionate + H(+)

Left side:
- D-maltotriono-1,5-lactone: CHEBI:143184; formula C18H30O16, charge 0; SMILES O=C1O[C@H](CO)[C@@H](O[C@H]2O[C@H](CO)[C@@H](O[C@H]3O[C@H](CO)[C@@H](O)[C@H](O)[C@H]3O)[C@H](O)[C@H]2O)[C@H](O)[C@H]1O
- H2O [water]: CHEBI:15377; formula H2O, charge 0; SMILES O
Right side:
- D-maltotrionate: CHEBI:143189; formula C18H31O17, charge -1; SMILES O=C([O-])[C@H](O)[C@@H](O)[C@H](O[C@H]1O[C@H](CO)[C@@H](O[C@H]2O[C@H](CO)[C@@H](O)[C@H](O)[C@H]2O)[C@H](O)[C@H]1O)[C@H](O)CO
- H(+) [hydron]: CHEBI:15378; formula H, charge 1; SMILES [H+]
Reaction SMILES (left to right): O=C1O[C@H](CO)[C@@H](O[C@H]2O[C@H](CO)[C@@H](O[C@H]3O[C@H](CO)[C@@H](O)[C@H](O)[C@H]3O)[C@H](O)[C@H]2O)[C@H](O)[C@H]1O.[H]O[H]>>O=C([O-])[C@H](O)[C@@H](O)[C@H](O[C@H]1O[C@H](CO)[C@@H](O[C@H]2O[C@H](CO)[C@@H](O)[C@H](O)[C@H]2O)[C@H](O)[C@H]1O)[C@H](O)CO.[H+]
Status: approved, chemically balanced.
Comment: This reaction can occur spontaneously.

Literature: PMID:16332885
